Characterised fungal biosynthetic genes: soppiline C (FunBGCs)

Organism: Penicillium soppi Okera-1

Genes, in cluster order
- pspB: type III polyketide synthase PspB

References: PMID 31086874